probable transcriptional regulator (PA2534)

Organism: Pseudomonas aeruginosa PAO1
Location: Cytoplasmic
General function: regulation of transcription, DNA-templated
Specific function: sequence-specific DNA binding transcription factor activity

Gene Ontology:
Function: sequence-specific DNA binding transcription factor activity
Process: regulation of transcription, DNA-templated